Organism: Mesomycoplasma hyopneumoniae (strain J / ATCC 25934 / NCTC 10110) (Mycoplasma hyopneumoniae)

Sub-pathway: D-glyceraldehyde 3-phosphate and acetaldehyde from 2-deoxy-alpha-D-ribose 1-phosphate
Step 2 of 2: Deoxyribose-phosphate aldolase, gene deoC (MHJ_0528), UniProt Q4A9F7, EC 4.1.2.4
  2-deoxy-D-ribose 5-phosphate = D-glyceraldehyde 3-phosphate + acetaldehyde [RHEA:12821]
  Location: Cytoplasm
  Function: Catalyzes a reversible aldol reaction between acetaldehyde and D-glyceraldehyde 3-phosphate to generate 2-deoxy-D-ribose 5-phosphate.
  Evidence for the pathway: by sequence model

Pathway: 2-deoxy-D-ribose 1-phosphate degradation (carbohydrate degradation) in Mesomycoplasma hyopneumoniae (strain J / ATCC 25934 / NCTC 10110) (Mycoplasma hyopneumoniae).
